L-threo-tetruronate (cpd23721) in ModelSEED biochemistry

formula C4H5O5, charge -1, mass 134.0; SMILES O=C[C@H](O)[C@@H](O)C(=O)[O-]; InChIKey JYPFTOPPKDHQEW-STHAYSLISA-M

MetaCyc CPD-13061

Formed in:
- 5-Dehydrogluconate <=> Glycolaldehyde + L-threo-tetruronate (rxn22395)
Consumed in:
- L-threo-tetruronate => Tartrate (rxn22396)